Organism: Azorhizobium caulinodans (strain ATCC 43989 / DSM 5975 / JCM 20966 / LMG 6465 / NBRC 14845 / NCIMB 13405 / ORS 571)

Sub-pathway: AMP from ADP
Step 1 of 1: Adenylate kinase, gene adk (AZC_2533), UniProt A8IAP0, EC 2.7.4.3
  AMP + ATP = 2 ADP [RHEA:12973]
  Location: Cytoplasm
  Evidence for the pathway: by sequence model

Sub-pathway: AMP from adenine
Step 1 of 1: Adenine phosphoribosyltransferase, gene apt (AZC_3496), UniProt A8IEI6, EC 2.4.2.7
  AMP + diphosphate = 5-phospho-alpha-D-ribose 1-diphosphate + adenine [RHEA:16609]
  Location: Cytoplasm
  Evidence for the pathway: by sequence model

Pathway: AMP biosynthesis via salvage pathway (purine metabolism) in Azorhizobium caulinodans (strain ATCC 43989 / DSM 5975 / JCM 20966 / LMG 6465 / NBRC 14845 / NCIMB 13405 / ORS 571).
